Pathway figure: Pathways significantly enriched for: (A) Loci associated with the vertical cup-disc ratio, cup area and intraocular pressure (P-value <7.0 × 10-6 in the GWAS)
Paper: New insights into the genetics of primary open-angle glaucoma based on meta-analyses of intraocular pressure and optic disc characteristics. Henriët Springelkamp, et al. Hum Mol Genet. 2017 Jan 15;26(2):438-453. PMC5968632, Figure 2
Candidate Homo sapiens genes, from OCR of the figure and alias matching: NOTCH3, ELL2, THBS1, RFX2, MDFI, SMAD3, DVL3

Caption: Pathways significantly enriched for: (A) Loci associated with the vertical cup-disc ratio, cup area and intraocular pressure (P-value <7.0 × 10-6 in the GWAS). In total 11 meta-pathways were identified after clustering the 57 pathways identified by DEPICT. B) Loci associated with vertical cup-disc ratio, cup area and disc area (P-value <1.0 × 10-5). In total 17 meta-pathways were identified after clustering the 100 pathways identified by DEPICT. In both figures, meta-pathways are represented by nodes coloured according to statistical significance, and edges are scaled according to the correlation between meta-pathways. *The pathway “Abnormal eye morphology” clustered with the meta-pathway “Chordate embryonic development”. ELL2 = Elongation Factor, RNA Polymerase II, DVL3= Dishevelled Segment Polarity Protein 3, THBS1 = Thrombospondin 1, RFX2= Regulatory Factor X, 2. MDFI = MyoD Family Inhibitor.
